Pathway figure: Chronic administration of l-DOPA leads to a sensitization of D1 receptors, which maintain the over-activation of PKA in LIDs
Paper: Cannabidiol as a Therapeutic Target: Evidence of its Neuroprotective and Neuromodulatory Function in Parkinson’s Disease. Felipe Patricio, et al. Front Pharmacol. 2020;11:595635. PMC7770114, F7
Possible Homo sapiens genes, matched automatically to the figure's text: GPR6, TRPV1, FOSB, FAAH
Possible Mus musculus genes, matched automatically to the figure's text: H3, Gpr6, Trpv1, Fosb, Faah

Caption: The chronic administration of l-DOPA leads to a sensitization of D1 receptors, which maintain the over-activation of PKA in LIDs. PKA regulates the pathway that activates DARPP-32, which inhibits the modification by PP-1, of ERK1/2 signaling, which acts on nuclear targets, such as MSK1, and, along with histone H3, regulates the expression of early genes such as c-fos and zif268. CBD exerts antidyskinetic effects by increasing AEA concentration by inhibiting of FAAH, thus stimulating the CB1 receptors, which decrease PKA activity. The CB1 requiere the co-administration of a TRPV1 inhibitor (CPZ), because they stimulate TRPV1 via AEA and CBD, both of which generate opposite effects to the activation of CB1. Furthermore, increased OEA is generated via the inhibition of FAAH, an endocannabinoid able to block TRPV1 and stimulate PPARσ receptors, reducing biochemical markers such as FosB and pAcH3. In addition, CBD activate the 5-HT1A receptor, a receptor that had previously only been implicated in the anticataleptic effect of CBD. By activating PPARγ receptors, CBD reduces the levels of molecular markers involved in LIDs, such as pERK, pAcH3, NF-Kβ and COX-2, while it also generates an anti-inflammatory effect by stimulating said receptors, which are present in the glia. Furthermore, CBD is able to reduce oxidative damage, decreasing the production of ROS by increasing the activity of mitochondrial complexes. The inverse agonism that CBD exerts on GPR6 could form part of its antidyskinetic mechanisms. Abbreviations: l-DOPA, L-3,4-Dihydroxyphenylalanine; D1, Dopamine receptor 1; PKA, cAMP-dependent protein kinase; LID, l-DOPA-induced dyskinesias; DARPP-32–32 KDa Phosphoprotein regulated by cAMP and dopamine; PP-1, phosphoprotein 1; ERK, extracellular signal-regulated kinase; MSK-1, mitogen and stress regulated protein kinase; CBD, cannabidiol; AEA, anandamide; FAAH, fatty acid amide hydrolase; TRPV1, transient potential receptor V1; CPZ, cpazazepine; OEA, oleoylethanolamide; PPARα, peroxisome proliferator activated receptor α; pAcH3, Histone 3 phosphoacetylation; 5HT1A, Serotonin receptor 1A; PPARγ, peroxisome proliferator activated receptor γ; NF-Kβ, nuclear factor Kβ; COX-2, cyclooxygenase 2.
